PATZ1 (POZ (BTB) and AT hook containing zinc finger 1)
Signalling relations curated in SPIKE. Organism: Homo sapiens.

- Interacts with: ZACN (Y2H) [PMID 12482659]